Kir3dl1
Organism: Mus musculus
Protein name: Killer cell immunoglobulin-like receptor 3DL1

Ligands in cell-cell communication lists:
- B2m (Beta-2-microglobulin): listed by Cain 2020
- H2-D1 (H-2 class I histocompatibility antigen, D-B alpha chain): listed by CellChatDB v2; MHC-I signalling; cell-cell contact; PMID 28484462
- H2-K1 (H-2 class I histocompatibility antigen, K-B alpha chain): listed by CellChatDB v2; MHC-I signalling; cell-cell contact; PMID 28484462
- H2-Q1: listed by CellChatDB v2; MHC-I signalling; cell-cell contact; PMID 28484462
- H2-Q10 (H-2 class I histocompatibility antigen, Q10 alpha chain): listed by CellChatDB v2; MHC-I signalling; cell-cell contact; PMID 28484462
- H2-Q2: listed by CellChatDB v2; MHC-I signalling; cell-cell contact; PMID 28484462
- H2-Q4: listed by CellChatDB v2; MHC-I signalling; cell-cell contact; PMID 28484462
- H2-Q6: listed by CellChatDB v2; MHC-I signalling; cell-cell contact; PMID 28484462
- H2-Q7 (H-2 class I histocompatibility antigen, Q7 alpha chain): listed by CellChatDB v2; MHC-I signalling; cell-cell contact; PMID 28484462